Pathway figure: Human pre-BCR-induced signal transduction depicted from the current study
Paper: Human pre-B cell receptor signal transduction: evidence for distinct roles of PI3kinase and MAP-kinase signalling pathways. Kolandaswamy Anbazhagan, et al. Immun Inflamm Dis. 2013 Oct;1(1):26-36. PMC4217539, F6
Automatic matches of the figure's words to Homo sapiens gene names (unchecked): ZAP70, PAX5, RAG1

Caption: A model of human pre-BCR-induced signal transduction depicted from the current study. (A) The stimulation of pre-BCR triggers activation of SYK/ZAP70 tyrosine kinases which in turn leads to activation of MAPK/ERK and PI3K/AKT pathways. MAPK and PI3K pathway show opposing effect in order to maintain the optimal activity of c-Fos and NF-κB, which may control the normal development of pre-B cells. (B) The pre-BCR-induced down-regulation of Rag1/2 expression is PI3K-dependent and involves FOXO3A.
